MNXR122712: reaction in the MetaNetX namespace

Reaction: Cinchoninone (MNXM2991) + a reduced two electron carrier (MNXM36) = Corynantheal (MNXM3241) + Acceptor (MNXM8975)
Not balanced or not checked.
Compounds:
- Cinchoninone (MNXM2991; chebi:80686), C19H20N2O, charge 0, SMILES C=C[C@@H]1CN2CCC1C[C@@H]2C(=O)C1=CC=NC2=CC=CC=C21
- a reduced two electron carrier (MNXM36; metacycM:Donor-H2), H4*, charge 0, SMILES [H][*]([H])([H])[H]
- Corynantheal (MNXM3241; chebi:80695), C19H22N2O, charge 0, SMILES C=C[C@H]1CN2CCC3=C(NC4=CC=CC=C43)[C@@H]2C[C@@H]1CC=O
- Acceptor (MNXM8975; keggC:C00028)

The same reaction in each source database:
- MetaCyc RXN-9218: corynantheal + an oxidized electron carrier => cinchoninone + a reduced two electron carrier
- ModelSEED rxn43608: Corynantheal + Acceptor = Cinchoninone + Donor-H2
